Carnitine metabolism in Proteus sp. (strain LE138)

Class: Amine and polyamine metabolism

Member: Crotonobetainyl-CoA reductase, gene caiA, UniProt Q8GB20, EC 1.3.8.13
  4-(trimethylamino)butanoyl-CoA + oxidized [electron-transfer flavoprotein] + H(+) = crotonobetainyl-CoA + reduced [electron-transfer flavoprotein] [RHEA:51584]
  Cofactors: FAD
  Location: Cytoplasm
  Evidence for the pathway: by sequence model
Member: L-carnitine CoA-transferase, gene caiB, UniProt Q8GB19, EC 2.8.3.21
  crotonobetainyl-CoA + (R)-carnitine = crotonobetaine + (R)-carnitinyl-CoA [RHEA:28526]
  4-(trimethylamino)butanoyl-CoA + (R)-carnitine = (R)-carnitinyl-CoA + 4-(trimethylamino)butanoate [RHEA:28418]
  Location: Cytoplasm
  Function: Catalyzes the reversible transfer of the CoA moiety from gamma-butyrobetainyl-CoA to L-carnitine to generate L-carnitinyl-CoA and gamma-butyrobetaine. Is also able to catalyze the reversible transfer of the CoA moiety from gamma-butyrobetainyl-CoA or L-carnitinyl-CoA to crotonobetaine to generate crotonobetainyl-CoA (By similarity).
Member: Crotonobetaine/carnitine--CoA ligase, gene caiC, UniProt Q8GB18, EC 6.2.1.48
  4-(trimethylamino)butanoate + ATP + CoA = 4-(trimethylamino)butanoyl-CoA + AMP + diphosphate [RHEA:55960]
  crotonobetaine + ATP + CoA = crotonobetainyl-CoA + AMP + diphosphate [RHEA:30079]
  (R)-carnitine + ATP + CoA = (R)-carnitinyl-CoA + AMP + diphosphate [RHEA:28514]
  Function: Catalyzes the transfer of CoA to carnitine, generating the initial carnitinyl-CoA needed for the CaiB reaction cycle. Also has activity toward crotonobetaine and gamma-butyrobetaine.
  Evidence for the pathway: by sequence model
Member: Carnitinyl-CoA dehydratase, gene caiD, UniProt Q8GB17, EC 4.2.1.149
  (R)-carnitinyl-CoA = crotonobetainyl-CoA + H2O [RHEA:28338]
  Evidence for the pathway: by sequence model
Member: Carnitine operon protein CaiE, gene caiE, UniProt Q8GB16
  Function: Overproduction of CaiE stimulates the activity of CaiB and CaiD.
  Evidence for the pathway: by sequence model
Member: L-carnitine/gamma-butyrobetaine antiporter, gene caiT, UniProt P59334
  4-(trimethylamino)butanoate(in) + (R)-carnitine(out) = 4-(trimethylamino)butanoate(out) + (R)-carnitine(in) [RHEA:29427]
  Location: Cell inner membrane; Multi-pass membrane protein
  Evidence for the pathway: by sequence model
